EC 4.3.1.22: 3,4-dihydroxyphenylalanine reductive deaminase

Other names: DOPARDA; DOPA-reductive deaminase; reductive deaminase
Class: Lyases (EC 4.-.-.-) > Carbon-nitrogen lyases (EC 4.3.-.-) > Ammonia-lyases (EC 4.3.1.-)
Reaction catalysed:
- L-dopa + NADH + H(+) = 3-(3,4-dihydroxyphenyl)propanoate + NH4(+) + NAD(+)
Rhea reactions: L-dopa + NADH + H(+) = 3-(3,4-dihydroxyphenyl)propanoate + NH4(+) + NAD(+) (RHEA:24760)
Comments:
- Forms part of the L-phenylalanine-catabolism pathway in the anoxygenic phototrophic bacterium Rhodobacter sphaeroides OU5.
- NADPH is oxidized more slowly than NADH.
